ADRA1D: pathway-derived functional interactions
Reactome functional interaction network. Organism: Homo sapiens.

- ADRA1D is acted on by [catalysis, shared input] CYSLTR1, CYSLTR2.
- ADRA1D is functionally linked, without direction, to [same complex, shared input] GNA11, GNA12, GNA13, GNA14, GNA15, GNAQ, GNB1, GNG2.
- ADRA1D is functionally linked, without direction, to [shared input] ADRA1A, ADRA1B.